Mtx2 mouse PMID:38250156
Organism: Mus musculus
Type: Gene Ontology causal activity model
Gene products: Mtx2

Activities in causal order:
1. activity of Mtx2 [mutant phenotype: PMID 38250156]
   is causally upstream of or within podocyte differentiation [mutant phenotype: PMID 38250156]
2. activity of Mtx2 [mutant phenotype: PMID 38250156]
   is causally upstream of or within glomerulus development [mutant phenotype: PMID 38250156]
3. activity of Mtx2 [mutant phenotype: PMID 38250156]
   is causally upstream of or within podocyte foot [mutant phenotype: PMID 38250156]
4. activity of Mtx2 [mutant phenotype: PMID 38250156]
   is causally upstream of or within step 5 (cell adhesion) [mutant phenotype: PMID 38250156]
5. cell adhesion
   occurs in: podocyte [PMID 38250156]
6. activity of Mtx2 [mutant phenotype: PMID 38250156]
   is causally upstream of or within podocyte cell migration [mutant phenotype: PMID 38250156]
7. activity of Mtx2 [mutant phenotype: PMID 38250156]
   is causally upstream of or within step 8 (endocytosis) [mutant phenotype: PMID 38250156]
8. endocytosis
   occurs in: podocyte [PMID 38250156]
9. activity of Mtx2 [mutant phenotype: PMID 38250156]
   is causally upstream of or within mitochondrion organization [mutant phenotype: PMID 38250156]
10. activity of Mtx2 [mutant phenotype: PMID 38250156]
   is causally upstream of or within reactive oxygen species biosynthetic process [mutant phenotype: PMID 38250156]